Reaction: Protochlorophyllide = Divinylprotochlorophyllide
Not balanced or not checked.
Compounds:
- Protochlorophyllide (MNXM738917; seedM:cpd01845), C35H31MgN4O5, charge -1, SMILES C=CC1=C(C)/C2=C/C3=N/C(=C4\C5=C(C(=O)[C@@H]4C(=O)OC)C(C)=C4/C=C6\N=C(/C=C/1N2[Mg]N45)C(C)=C6CC)C(CCC(=O)[O-])=C3C
- Divinylprotochlorophyllide (MNXM741308; seedM:cpd08631), C35H29MgN4O5, charge -1, SMILES C=CC1=C(C)C2=N/C1=C\C1=C(C)C3=C4/C(=C5\N=C(/C=C6/C(C)=C(C=C)/C(=C/2)N6[Mg]N14)C(C)=C5CCC(=O)[O-])[C@@H](C(=O)OC)C3=O

The same reaction in each source database:
- ModelSEED: 2 H+ + Divinylprotochlorophyllide = Protochlorophyllide

Names: R06271

Source identifiers: ModelSEED rxn04158
MetaNetX MNXR151874
